spermidine biosynthesis I (MetaCyc pathway; reactions matched in BKMS-react)

- arginine decarboxylase (EC 4.1.1.19) [Escherichia coli K-12 adiA, speA; Arabidopsis thaliana ADC1, ADC2; Bacillus subtilis subsp. subtilis str. 168 speA]; adenosylmethionine decarboxylase (EC 4.1.1.50) [Homo sapiens AMD1; Mus musculus Amd1, Amd2; Saccharomyces cerevisiae S288C SPE2; Escherichia coli K-12 speD; Arabidopsis thaliana SAMDC1, SAMDC2, SAMDC3, SAMDC4; Bacillus subtilis subsp. subtilis str. 168 speH]: S-adenosyl-L-methionine = S-adenosyl 3-(methylsulfanyl)propylamine + CO2
   note: natural substrates
   ids: KEGG R00178; MetaCyc SAMDECARB-RXN; SABIO-RK 731; BRENDA BR310
- N1-aminopropylagmatine synthase (EC 2.5.1.104); spermidine synthase (EC 2.5.1.16) [Homo sapiens SRM; Mus musculus Srm; Saccharomyces cerevisiae S288C SPE3; Escherichia coli K-12 speE; Arabidopsis thaliana SPDSYN1, SPDSYN2; Bacillus subtilis subsp. subtilis str. 168 speE]; sym-norspermidine synthase (EC 2.5.1.23): S-adenosyl 3-(methylsulfanyl)propylamine + putrescine = S-methyl-5'-thioadenosine + spermidine
   note: natural substrates
   ids: KEGG R01920; MetaCyc SPERMIDINESYN-RXN; SABIO-RK 1974; BRENDA BR47664
Gene names in square brackets are Swiss-Prot proteins with that EC number.